Organism: Homo sapiens

Complexes listed under this subunit:
SGLT2-MAP17 glucose cotransporter complex: SLC5A2, [this subunit] [ComplexPortal, PDB; PMID 37217492, 14755292, 34880493, 38057552; PDB:8hg7, PDB:7vsi, PDB:8hdh, PDB:8hb0, PDB:8HB0, PDB:7YNK, PDB:8hez, PDB:8HG7]

Subunit: PDZK1IP1